pgrmc1 (ZFIN:ZDB-GENE-041114-91)
Organism: Danio rerio
Type: Gene Ontology causal activity model

Annotated activities:
- pgrmc1 acts causally upstream of or within response to progesterone [PMID 30319543]
- pgrmc1 acts causally upstream of or within ovarian follicle development [PMID 30319543]
- pgrmc1 acts causally upstream of or within regulation of meiotic cell cycle process involved in oocyte maturation [PMID 25720537]
- pgrmc1 acts causally upstream of or within oocyte maturation [PMID 30319543]